Equation: (S)-tetrahydropalmatine + S-adenosyl-L-methionine = (S)-cis-N-methyltetrahydropalmatine + S-adenosyl-L-homocysteine
Left side:
- (S)-tetrahydropalmatine [tetrahydropalmatine]: CHEBI:16563; formula C21H25NO4, charge 0; SMILES COc1cc2c(cc1OC)[C@@H]1Cc3ccc(OC)c(OC)c3CN1CC2
- S-adenosyl-L-methionine [S-adenosyl-L-methionine zwitterion]: CHEBI:59789; formula C15H23N6O5S, charge 1; SMILES C[S+](CC[C@H]([NH3+])C(=O)[O-])C[C@H]1O[C@@H](n2cnc3c(N)ncnc32)[C@H](O)[C@@H]1O
Right side:
- (S)-cis-N-methyltetrahydropalmatine: CHEBI:194514; formula C22H28NO4, charge 1; SMILES COc1cc2c(cc1OC)[C@@H]1Cc3ccc(OC)c(OC)c3C[N@+]1(C)CC2
- S-adenosyl-L-homocysteine [S-adenosyl-L-homocysteine zwitterion]: CHEBI:57856; formula C14H20N6O5S, charge 0; SMILES Nc1ncnc2c1ncn2[C@@H]1O[C@H](CSCC[C@H]([NH3+])C(=O)[O-])[C@@H](O)[C@H]1O
Reaction SMILES (left to right): [H][C@@]12CC3=C(CN1CCC1=CC(OC)=C(OC)C=C12)C(OC)=C(OC)C=C3.C[S+](CC[C@H]([NH3+])C(=O)[O-])C[C@H]1O[C@@H](N2C=NC3=C2N=CN=C3N)[C@H](O)[C@@H]1O>>[H][C@@]12CC3=C(C[N@+]1(C)CCC1=CC(OC)=C(OC)C=C12)C(OC)=C(OC)C=C3.NC1=NC=NC2=C1N=CN2[C@@H]1O[C@H](CSCC[C@H]([NH3+])C(=O)[O-])[C@@H](O)[C@H]1O
Status: approved, chemically balanced.
Specific form of: an (S)-7,8,13,14-tetrahydroprotoberberine + S-adenosyl-L-methionine = an (S)-cis-N-methyl-7,8,13,14-tetrahydroprotoberberine + S-adenosyl-L-homocysteine (RHEA:76067)

Enzymes curated in Swiss-Prot (7 proteins, 4 organisms):
- Eschscholzia californica (California poppy): TNMT (C3SBS8; experimental; PMID:19624470)
- Papaver bracteatum (Great scarlet poppy): TNMT2 (C3SBU4; by similarity); TNMT1 (C3SBU5; experimental; PMID:19624470)
- Papaver somniferum (Opium poppy): PODA (D4N501; experimental; PMID:23928311); CODM (D4N502; experimental; PMID:23928311); TNMT (Q108P1; experimental; PMID:17389594)
- Thalictrum flavum subsp. glaucum (Yellow meadow rue): PavNMT (C3SBW0; physiological direction left-to-right; experimental; PMID:19624470)

Literature: PMID:19624470

Enzyme classification: EC 2.1.1.122, (S)-tetrahydroprotoberberine N-methyltransferase
Gene Ontology function: GO:0030782 (S)-tetrahydroprotoberberine N-methyltransferase activity
Cross-references: MetaCyc RXN-23319
Comment: Published in: Rueffer, M., Zumstein, G., Zenk, M.H. Partial purification and characterization of S-adenosyl-L-methionine:(S)-tetrahydroprotoberberine cis-N-methyltransferase from suspension-cultured cells of Eschscholtzia and Corydalis. Phytochemistry 29 (1990) 3727–3733. DOI:10.1016/0031-9422(90)85321-6
Rhea entry RHEA:76047.
